Thiamine diphosphate biosynthesis in Nitratidesulfovibrio vulgaris (strain DSM 19637 / Miyazaki F) (Desulfovibrio vulgaris)

Class: Cofactor biosynthesis

Sub-pathway: 4-methyl-5-(2-phosphoethyl)-thiazole from 5-(2-hydroxyethyl)-4-methylthiazole
Step 1 of 1: Hydroxyethylthiazole kinase, gene thiM (DvMF_3006), UniProt B8DJ66, EC 2.7.1.50
  5-(2-hydroxyethyl)-4-methylthiazole + ATP = 4-methyl-5-(2-phosphooxyethyl)-thiazole + ADP + H(+) [RHEA:24212]
  Cofactors: Mg(2+)
  Evidence for the pathway: by sequence model
